Serine/threonine-protein kinase/endoribonuclease IRE1 (gene ERN1, UniProt O75460, HMDBP08718, locus 17q24.2); also called Endoplasmic reticulum-to-nucleus signaling 1, Endoribonuclease, IRE1a, Inositol-requiring protein 1, Ire1-alpha, Serine/threonine-protein kinase, hIRE1p

Organism: Homo sapiens
EC: 2.7.11.1, 3.1.26.-
Location: Endoplasmic reticulum membrane; Single-pass type I membrane protein
General function: Involved in endoribonuclease activity, producing 5'-phosphomonoesters
Specific function: Senses unfolded proteins in the lumen of the endoplasmic reticulum via its N-terminal domain which leads to enzyme auto- activation. The active endoribonuclease domain splices XBP1 mRNA to generate a new C-terminus, converting it into a potent unfolded-protein response transcriptional activator and triggering growth arrest and apoptosis
Domains: Pkinase (PF00069), Ribonuc_2-5A (PF06479)

Associated metabolites
Magnesium; Adenosine triphosphate; ADP

Gene Ontology
Function: hydrolase activity, acting on ester bonds; binding; catalytic activity; hydrolase activity; transferase activity; transferase activity, transferring phosphorus-containing groups; kinase activity; nucleoside binding; purine nucleoside binding; adenyl nucleotide binding; adenyl ribonucleotide binding; atp binding; nuclease activity; endonuclease activity; endoribonuclease activity; protein kinase activity; protein serine/threonine kinase activity; endoribonuclease activity, producing 5'-phosphomonoesters
Process: metabolic process; cellular metabolic process; phosphorus metabolic process; phosphate metabolic process; macromolecule metabolic process; cellular macromolecule metabolic process; phosphorylation; rna metabolic process; rna processing; protein amino acid phosphorylation; mrna processing

References
PMID 14702039, PMID 15489334, PMID 19369195, PMID 16625196, PMID 17344846, PMID 9637683, PMID 11278723, PMID 11175748, PMID 12637535, PMID 16973740